Automatic matches of the figure's words to Homo sapiens gene names (unchecked): IRF1

Caption: Pinoresinol catabolic pathway intermediates and cognate gene-enzyme systems. The enzyme names shown in blue either have significant amino acid identities with functionally characterized enzymes or are functionally validated (PinA and PinB; flavocytochrome) in this study. Enzymes shown in red are predicted to catalyze the reactions indicated. All genes/enzymes (except esterase and PcaG in the lower pathway) shown here are overexpressed in response to pinoresinol exposure. The upper (U) and lower (L) pathway steps are also indicated.
Paper: Oxidative Catabolism of (+)-Pinoresinol Is Initiated by an Unusual Flavocytochrome Encoded by Translationally Coupled Genes within a Cluster of (+)-Pinoresinol-Coinduced Genes in Pseudomonas sp. Strain SG-MS2. Madhura Shettigar, et al. Appl Environ Microbiol. 2020 May;86(10):e00375-20. PMC7205488, F6
Pathway figure: Pinoresinol catabolic pathway intermediates and cognate gene-enzyme systems
